FBXO6
Type: protein
Organism: Homo sapiens
Identifier: Q9NRD1
Protein name: F-box only protein 6

Targets:
FBXO6 up-regulates the activity of Cullin 1-RBX1-Skp1 (complex) by binding. PMID 27855403, PMID 19716789
FBXO6 destabilizes CHEK1 by binding. PMID 19716789
FBXO6 destabilizes ERO1A by binding. PMID 27855403